1,8-Dihydroxy-3-methylnaphthalene (cpd09115) in ModelSEED biochemistry

formula C11H10O2, charge 0, mass 174.0; SMILES Cc1cc(O)c2c(O)cccc2c1; InChIKey MXAXVWCKFBLVSU-UHFFFAOYSA-N

Synonyms: 3-methylnaphthalene-1,8-diol; naphthylisoquinoline alkaloid precursor

KEGG C12344; MetaCyc CPD-11688

Formed in:
- Acetyl-CoA + 3 H+ + 5 Malonyl-CoA <=> O2 + 6 CoA + 6 CO2 + 1,8-Dihydroxy-3-methylnaphthalene (rxn21129)
- 3 NADPH + O2 + Acetyl-CoA + 8 H+ + 5 Malonyl-CoA => 4 H2O + 3 NADP + 6 CoA + 6 CO2 + 1,8-Dihydroxy-3-methylnaphthalene (rxn41470)
Consumed in:
- 1,8-Dihydroxy-3-methylnaphthalene => Plumbagin (rxn21130)